Biotin biosynthesis II

Organism: Oryza sativa
Source: Plant Reactome R-OSA-1119610; GO: biotin biosynthetic process (GO:0009102)

biotin biosynthesis II
Developed by Gramene.org

Parent pathway: Cofactor biosyntheses

Steps in order:

Step 1: 8-amino-7-oxononanoate synthase
Reaction: pimeloyl-CoA + L-Ala => 7-keto-8-aminopelargonate + CO2 + CoA-SH
Compartment: cytosol
Enzyme or catalyst: 8-amino-7-oxononanoate synthase, 8-amino-7-oxononanoate synthase activity (EC 2.3.1.47)
L-alanine and pimeloyl-CoA are combined by enzymatic activity of 8-amino-7-oxononanoate synthase to form 7-keto-8-aminopelargonate.
Where:
  L-Ala = L-alanine zwitterion
  7-keto-8-aminopelargonate = 8-amino-7-oxononanoic acid
  CoA-SH = coenzyme A(4-)
  8-amino-7-oxononanoate synthase = any of aminotransferase (LOC_OS02G56300.1) (Os02g0806900), Threonine aldolase (Os04g0516600), serine palmitoyltransferase 2 (LOC_OS11G31640.1) (Os11g0516000), aminotransferase (LOC_OS10G11200.1) (Os10g0189600), serine palmitoyltransferase 2 (LOC_OS01G70370.1) (Os01g0928700), serine palmitoyltransferase 1 (LOC_OS03G14800.1), serine palmitoyltransferase 2 (LOC_OS01G70360.1) (Os01g0928600), serine palmitoyltransferase 2 (LOC_OS01G70380.1) (Os01g0928800)
Followed by: step 2

Step 2: adenosylmethionine--8-amino-7-oxononanoate aminotransferase
Reaction: 7-keto-8-aminopelargonate + AdoMet => S-adenosyl-4-methylthio-2-oxobutanoate + 7,8-diaminopelargonate
Compartment: cytosol
Enzyme or catalyst: adenosylmethionine--8-amino-7-oxononanoate transaminase, S-adenosyl-L-methionine:8-amino-7-oxononanoate transaminase activity (EC 2.6.1.62)
7-keto-8-aminopelargonate is converted to 7,8-diaminopelargonate by adenosylmethionine--8-amino-7-oxononanoate aminotransferase.
Where:
  AdoMet = S-adenosyl-L-methionine zwitterion
  S-adenosyl-4-methylthio-2-oxobutanoate = S-adenosyl-4-methylthio-2-oxobutanoic acid
  7,8-diaminopelargonate = 7,8-diaminononanoic acid
  adenosylmethionine--8-amino-7-oxononanoate transaminase = any of aminotransferase (LOC_OS08G10510.1) (Os08g0205900), aminotransferase (LOC_OS05G39770.1) (OsI_20323), aminotransferase (LOC_OS03G21960.1), aminotransferase (LOC_OS03G44150) (OAT), aminotransferase (LOC_OS08G14770.1) (BIO3-BIO1)
Followed by: step 3

Step 3: dethiobiotin synthase
Reaction: 7,8-diaminopelargonate + CO2 + ATP => dethiobiotin + Pi + ADP
Compartment: cytosol
7,8-diaminopelargonate is converted to dethiobiotin by enzymatic activity of an unknown enzyme.
Followed by: step 4

Step 4: biotin synthase
Reaction: a sulfurated sulfur donor + a sulfur donor + dethiobiotin => an unsulfurated sulfur acceptor + 9-mercaptodethiobiotin
Compartment: cytosol
Enzyme or catalyst: biotin synthase (LOC_OS08G42730.1) (Os08g0540100), biotin synthase activity (EC 2.8.1.6)
Dethiobiotin is converted to 9-mercaptodethiobiotin by enzymatic activity of biotin synthase.
Followed by: step 5

Step 5: biotin synthase
Reaction: 9-mercaptodethiobiotin => Btn
Compartment: cytosol
Enzyme or catalyst: biotin synthase (LOC_OS08G42730.1) (Os08g0540100), biotin synthase activity (EC 2.8.1.6)
9-mercaptodethiobiotin is converted to biotin by enzymatic activity of biotin synthase.
Where:
  Btn = biotin

Genes (13): BIO3-BIO1, LOC_Os03g14800, LOC_Os03g21960, OAT, Os01g0928600, Os01g0928700, Os01g0928800, Os02g0806900, Os04g0516600, Os08g0205900, Os08g0540100, Os10g0189600, Os11g0516000
Oryza sativa Indica Group genes: OsI_20323